# PYY
Organism: Homo sapiens
Identifier: P10082
Protein name: Peptide YY

Regulation collected from pathway and interaction resources:
- Signalling regulators without a cited paper, each activates PYY: GIP, VIP [Wang]
- AR (Androgen receptor) regulates transcription of PYY [HTRIdb; PMID 20610535]
- HIF1A (Hypoxia-inducible factor 1-alpha) regulates transcription of PYY [HTRIdb; PMID 19828020]

Intercellular roles and location: extracellular, ligand, secreted